Pathway: isopentenyl diphosphate biosynthesis via DXP pathway
Organism: Pseudomonas entomophila (strain DSM 28517 / CCUG 61470 / CECT 7985 / L48)

Class: Isoprenoid biosynthesis

Sub-pathway: isopentenyl diphosphate from 1-deoxy-D-xylulose 5-phosphate
Step 2 of 6: 2-C-methyl-D-erythritol 4-phosphate cytidylyltransferase, gene ispD (PSEEN4198), UniProt Q1I648, EC 2.7.7.60
  2-C-methyl-D-erythritol 4-phosphate + CTP + H(+) = 4-CDP-2-C-methyl-D-erythritol + diphosphate [RHEA:13429]
  Evidence for the pathway: by sequence model
Step 3 of 6: 4-diphosphocytidyl-2-C-methyl-D-erythritol kinase, gene ispE (PSEEN0858), UniProt Q1IEY5, EC 2.7.1.148
  4-CDP-2-C-methyl-D-erythritol + ATP = 4-CDP-2-C-methyl-D-erythritol 2-phosphate + ADP + H(+) [RHEA:18437]
  Function: Catalyzes the phosphorylation of the position 2 hydroxy group of 4-diphosphocytidyl-2C-methyl-D-erythritol.
  Evidence for the pathway: by sequence model
Step 4 of 6: 2-C-methyl-D-erythritol 2,4-cyclodiphosphate synthase, gene ispF (PSEEN4194), UniProt Q1I652, EC 4.6.1.12
  4-CDP-2-C-methyl-D-erythritol 2-phosphate = 2-C-methyl-D-erythritol 2,4-cyclic diphosphate + CMP [RHEA:23864]
  Cofactors: a divalent metal cation
  Function: Involved in the biosynthesis of isopentenyl diphosphate (IPP) and dimethylallyl diphosphate (DMAPP), two major building blocks of isoprenoid compounds. Catalyzes the conversion of 4-diphosphocytidyl-2-C-methyl-D-erythritol 2-phosphate (CDP-ME2P) to 2-C-methyl-D-erythritol 2,4-cyclodiphosphate (ME-CPP) with a corresponding release of cytidine 5-monophosphate (CMP).
  Evidence for the pathway: by sequence model
Step 5 of 6: 4-hydroxy-3-methylbut-2-en-1-yl diphosphate synthase (flavodoxin), gene ispG (PSEEN1021), UniProt Q1IEI1, EC 1.17.7.3
  (2E)-4-hydroxy-3-methylbut-2-enyl diphosphate + oxidized [flavodoxin] + H2O + 2 H(+) = 2-C-methyl-D-erythritol 2,4-cyclic diphosphate + reduced [flavodoxin] [RHEA:43604]
  Cofactors: [4Fe-4S] cluster
  Function: Converts 2C-methyl-D-erythritol 2,4-cyclodiphosphate (ME-2,4cPP) into 1-hydroxy-2-methyl-2-(E)-butenyl 4-diphosphate.
  Evidence for the pathway: by sequence model
Step 6 of 6: 4-hydroxy-3-methylbut-2-enyl diphosphate reductase, gene ispH (PSEEN4689), UniProt Q1I4S8, EC 1.17.7.4
  isopentenyl diphosphate + 2 oxidized [2Fe-2S]-[ferredoxin] + H2O = (2E)-4-hydroxy-3-methylbut-2-enyl diphosphate + 2 reduced [2Fe-2S]-[ferredoxin] + 2 H(+) [RHEA:24488]
  dimethylallyl diphosphate + 2 oxidized [2Fe-2S]-[ferredoxin] + H2O = (2E)-4-hydroxy-3-methylbut-2-enyl diphosphate + 2 reduced [2Fe-2S]-[ferredoxin] + 2 H(+) [RHEA:24825]
  Cofactors: [4Fe-4S] cluster
  Function: Catalyzes the conversion of 1-hydroxy-2-methyl-2-(E)-butenyl 4-diphosphate (HMBPP) into a mixture of isopentenyl diphosphate (IPP) and dimethylallyl diphosphate (DMAPP). Acts in the terminal step of the DOXP/MEP pathway for isoprenoid precursor biosynthesis.
  Evidence for the pathway: by sequence model
